A compound

## Properties
Formula: C15H24O
Exact mass: 220.1827
Mol weight: 220.35

Name of this compound: Isocyperol
KEGG compound C16974

## Cross-references
CAS: 20085-00-1
PubChem: 96023460
KNApSAcK: C00012748
NIKKAJI: J1.487.057A
